Organism: Karelsulcia muelleri (strain GWSS) (Sulcia muelleri)

Sub-pathway: L-leucine from 3-methyl-2-oxobutanoate
Step 2 of 4: 3-isopropylmalate dehydratase small subunit, gene leuD (SMGWSS_041), UniProt A8Z5R9, EC 4.2.1.33
  (2R,3S)-3-isopropylmalate = (2S)-2-isopropylmalate [RHEA:32287]
  Function: Catalyzes the isomerization between 2-isopropylmalate and 3-isopropylmalate, via the formation of 2-isopropylmaleate.
  Evidence for the pathway: by sequence model

Pathway: L-leucine biosynthesis (amino-acid biosynthesis) in Karelsulcia muelleri (strain GWSS) (Sulcia muelleri).
